Organism: Pseudomonas aeruginosa (strain UCBPP-PA14)

Sub-pathway: (S)-malate from isocitrate
Step 2 of 2: Malate synthase G, gene glcB (PA14_06290), UniProt Q02TT1, EC 2.3.3.9
  glyoxylate + acetyl-CoA + H2O = (S)-malate + CoA + H(+) [RHEA:18181]
  Cofactors: Mg(2+)
  Location: Cytoplasm
  Function: Involved in the glycolate utilization. Catalyzes the condensation and subsequent hydrolysis of acetyl-coenzyme A (acetyl-CoA) and glyoxylate to form malate and CoA.
  Evidence for the pathway: by sequence model

Pathway: glyoxylate cycle (carbohydrate metabolism) in Pseudomonas aeruginosa (strain UCBPP-PA14).
